EC 5.4.2.2: phosphoglucomutase (alpha-D-glucose-1,6-bisphosphate-dependent) (BRENDA) (part 5 of 5)
Reaction: alpha-D-glucose 1-phosphate = D-glucose 6-phosphate

Purification:
- 2 isozymes; Bacillus subtilis [Maino 1974b]
- ammonium sulfate, Sephadex G-25, DEAE-Toyopearl, Toyopearl HW-65; Zea mays [Popova 1998a]
- both native and recombinant enzyme; Lactococcus lactis [Neves 2006]
- glutathione Sepharose column chromatography; Toxoplasma gondii [Imada 2010]
- heat treatment 85°C, 20 min, anion-exchange, hydrophobic and gel filtration column chromatography; Thermococcus kodakarensis [Rashid 2004]
- His-Select Ni-Affinity gel column chromatography, gel filtration; Salmonella enterica subsp. enterica serovar Typhimurium [Mehra-Chaudhary 2011]
- isozymes PGM1 and PGM2; Homo sapiens [Fazi 1990, Accorsi 1989]
- maltose binding protein-Trap column chromatography and Superdex 200 gel filtration; Saccharina japonica [Zhang 2018]
- Ni-chelating resin chromatography; Sphingobium chungbukense [Yoon 2008]
- Ni-NTA agarose column chromatography; Homo sapiens [Bae 2014]
- Ni-NTA column chromatography; Leishmania major [Waugh 2016]
- Ni-Sepharose affinity column chromatography; Giardia intestinalis [Mitra 2010]
- Ni2+-NTA column chromatography; Saccharomyces cerevisiae [Tiwari 2008]
- nickel-affinity column chromatography; Pyrococcus horikoshii [Akutsu 2005]
- partial; Spinacia oleracea, Lactococcus lactis [Muehlbach 1978, Qian 1994]
- Q-Sepharose column chromatography and Sephacryl-S 100 gel filtration; Fusarium oxysporum [Kourtoglou 2011]
- recombinant His-tagged enzyme from Escherichia coli strain BL21(DE3) by nickel affinity chromatography; Sphingomonas sanxanigenens [Huang 2013]
- recombinant His-tagged enzyme from Escherichia coli strain BL21(DE3), removal of the His-tag, purification by nickel affinity chromatography and dialysis; Pseudomonas aeruginosa [Lee 2014]
- recombinant His-tagged Pgm1, Pgm2, and Pgm3 from Escherichia coli strain BL21 (DE3); Saccharomyces cerevisiae [Walther 2012]
- recombinant His6-tagged enzyme from Escherichia coli strain BL21(DE3) by nickel affinity chromatography, protein refolding, and ultrafiltration; Mycobacterium tuberculosis [Chhabra 2012]
- recombinant PGM; Pseudomonas aeruginosa, Oryctolagus cuniculus [Naught 2003, Chae 2000]
- recombinant protein is purified by centrifugation und affinity chromatography with Ni-NTA Superflow cartridge. Purity is assessed by SDS-PAGE; Lactococcus lactis [Nogly 2012]
- recombinant untagged mutant enzyme from Escherichia coli strain BL21(DE3) by ammonium sulfate fractionation, anion exchange and hydrophobic interaction chromatography and dialysis, recombinant His-tagged wild-type and mutant enzymes from Escherichia coli strain BL21(DE3) by nickel affinity chromatography; Pseudomonas aeruginosa [Lee 2013]
- ultracentrifugation; Acetivibrio thermocellus [Wang 2010]

Renaturation:
- recombinant His6-tagged enzyme from Escherichia coli strain BL21(DE3) inclusion bodies; Mycobacterium tuberculosis [Chhabra 2012]
- reversible denaturation in 5 M urea; Oryctolagus cuniculus [Ray 1972a]

Application:
- drug development (the activity of the PGM gene of Streptococcus iniae is linked to a variety of structural and functional phenotypes that translate to dramatically decreased virulence in a model of fish meningoencephalitis); Streptococcus iniae [Buchanan 2005]
- food industry (the enzyme is involved in production of sphingans, extracellular polysaccharides used as thickeners, emulsifiers and gelling agents, its overexpression increases the sphingan production of the transformed cell); Sphingomonas sanxanigenens [Huang 2013]
- medicine (inhibition of phosphoglucomutase activity by chronic treatment with Li+ causes compensatory elevation of phosphoglucomutase activity in Li+-treated bipolar patients due to increased expression of PGM1 gene); Homo sapiens [Csutora 2006]
- molecular biology (phosphoglucomutase is a very suitable marker for analysis of the inter-breed and intra-breed polymorphism for the mulberry silkworm, and for determining the level of genetic variability); Bombyx mori [Staykova 2008]

Names used:
- alpha phosphoglucomutase; Mycobacterium tuberculosis [Chhabra 2012]
- alpha-Pgm; Lacticaseibacillus casei, Lactococcus lactis, Homo sapiens [Sanfelix-Haywood 2011, Nogly 2012, Bras 2018]
- alpha-phosphoglucomutase; Toxoplasma gondii, Lacticaseibacillus casei, Lactococcus lactis [Imada 2010, Sanfelix-Haywood 2011, Nogly 2012]
- alpha-phosphoglucomutase 1; Homo sapiens [Bras 2018]
- alpha-phosphoglucose mutase; Aureobasidium pullulans [Duan 2008]
- cPGM; Arabidopsis thaliana [Malinova 2014]
- cytosolic phosphoglucomutase; Arabidopsis thaliana [Malinova 2014]
- PGM; Zea mays, Pisum sativum, Oryctolagus cuniculus, Streptococcus iniae, Saccharomyces cerevisiae, Sphingobium chungbukense, Bombyx mori, Trypanosoma cruzi, Yersinia pestis, Acetivibrio thermocellus, Salmonella enterica subsp. enterica serovar Typhimurium, Fusarium oxysporum, Arabidopsis thaliana, Mycobacterium tuberculosis, Ganoderma lucidum, Xanthomonas citri pv. citri, Leishmania major, Coprinopsis cinerea, Brucella melitensis [Popova 1998a, Popova 1998b, Matasova 1999, Chae 2000, Buchanan 2005, de Jongh 2008, Yoon 2008, Staykova 2008, Penha 2009, Felek 2010, Wang 2010, Paterson 2009, Kourtoglou 2011, Mehra-Chaudhary 2011, Walther 2012, Uematsu 2012, Chhabra 2012, Hu 2018, Goto 2016, Waugh 2016, Zhou 2018, Zhang 2016]
- PGM-I (isozyme); Toxoplasma gondii [Imada 2010]
- PGM-II (isozyme); Toxoplasma gondii [Imada 2010]
- PGM/PMM; Sphingomonas sanxanigenens [Huang 2013]
- PGM1; Zea mays, Saccharomyces cerevisiae, Homo sapiens [Manjunath 1998, Walther 2012, Stiers 2017, Bae 2014, Muenks 2017]
- PGM1 (PGM1 has phosphoglucomutase activity only); Giardia intestinalis [Mitra 2010]
- PGM1 (isoform); Arabidopsis thaliana [Egli 2010]
- PGM2; Zea mays, Saccharomyces cerevisiae [Manjunath 1998, Tiwari 2008, Walther 2012]
- PGM2 (cytosolic isoform); Arabidopsis thaliana [Malinova 2014]
- PGM2 (isoform); Arabidopsis thaliana [Egli 2010]
- PGM2 (the enzyme from Giardia lamblia has both phosphoglucomutase and phosphomannomutase activities); Giardia intestinalis [Mitra 2010]
- PGM3; Saccharomyces cerevisiae [Walther 2012]
- PGM3 (cytosolic isoform); Arabidopsis thaliana [Malinova 2014]
- PGM3 (isoform); Arabidopsis thaliana [Egli 2010]
- PgmA; Yersinia pestis [Felek 2010]
- PgmG; Sphingomonas sanxanigenens [Huang 2013]
- phospho-glucomutase; Arabidopsis thaliana [Siddique 2009]
- phosphoglucomutase; Arabidopsis thaliana [Uematsu 2012]
- phosphoglucomutase 1; Homo sapiens [Stiers 2017, Muenks 2017]
- phosphoglucomutase/phosphomannomutase; Sphingomonas sanxanigenens [Huang 2013]
- phosphoglucomutase1; Homo sapiens [Bae 2014]
- Phosphohexomutase; Saccharolobus solfataricus [Ray 2005]
- phosphomannomutase/phosphoglucomutase; Pseudomonas aeruginosa [Regni 2000, Naught 2003, Lee 2013, Lee 2014]
- phosphomannomutase/phosphoglucomutase (bifunctional enzyme); Saccharina japonica [Zhang 2018]
- plastidic phosphoglucomutase; Oryza sativa [Lee 2016]
- PMM/PGM; Pseudomonas aeruginosa, Thermococcus kodakarensis [Regni 2000, Naught 2001, Naught 2003, Rashid 2004, Lee 2013, Lee 2014]
- PMM/PGM (bifunctinal enzyme); Pseudomonas aeruginosa [Liu 2004]
- PMM/PGM (bifunctional enzyme); Pyrococcus horikoshii, Saccharina japonica [Akutsu 2005, Zhang 2018]
- pPGM; Oryza sativa [Lee 2016]
- SP-1 (bifunctional enzyme with phosphoglucomutase and phosphomannomutase activities); Sphingobium chungbukense [Yoon 2008]
- SpgM; Stenotrophomonas maltophilia [Liaw 2010]
- SSO0207 (locus name); Saccharolobus solfataricus [Ray 2005]
- XanA; Xanthomonas citri pv. citri [Goto 2016]
- YMR278w protein; Saccharomyces cerevisiae [Tiwari 2008]

Organism:
- rabbit; Oryctolagus cuniculus [Ray 1990, Percival 1990, Rhyu 1985a, Ray 1972b]

References:
[Ray 1972a] Ray, W.J.; Peck, E.J. Phosphomutases (1972), The Enzymes, 3rd Ed. (Boyer, P. D. , ed. ), 6, 407-477.
[Ray 1990] Ray, W.J.; Puvathingal, J.M. Characterization of a vanadate-based transition-state-analogue complex of phosphoglucomutase by kinetic and equilibrium binding studies. Mechanistic implications (1990), Biochemistry, 29, 2790-2801.
[Percival 1990] Percival, M.D.; Doherty, K.; Gresser, M.J. Inhibition of phosphoglucomutase by vanadate (1990), Biochemistry, 29, 2764-2769.
[Fazi 1990] Fazi, A.; Piacentini, M.P.; Piatti, E.; Accorsi, A. Purification and partial characterization of the phosphoglucomutase isozymes from human placenta (1990), Prep. Biochem., 20, 219-240.
[Accorsi 1989] Accorsi, A.; Piatti, E.; Piacentini, M.P.; Gini, S.; Fazi, A. Isoenzymes of phosphoglucomutase from human blood cells: isolation and kinetic properties (1989), Prep. Biochem., 19, 251-271.
[Maino 1974b] Maino, V.C.; Young, F.E. Regulation of glucosylation of teichoic acid. I. Isolation of phosphoglucomutase in Bacillus subtilis 168 (1974), J. Biol. Chem., 249, 5169-5175.
[Muehlbach 1978] Muehlbach, H.; Schnarrenberger, C. Properties and intracellular distribution of two phosphoglucomutases from spinach leaves (1978), Planta, 141, 65-70.
[Rhyu 1985a] Rhyu, G.I.; Ray, W.J.; Markley, J.L. Multinuclear magnetic resonance studies of metal ion binding sites of phosphoglucomutases (1985), Biochemistry, 24, 2536-2541.
[Ray 1972b] Ray, W.J.; Multani, J.S. Characterization of the metal binding site of phosphoglucomutase by spectral studies of its cobalt(II) and nickel(II) complexes (1972), Biochemistry, 11, 2805-2812.
[Qian 1994] Qian, N.; Stanley, G.A.; Hahn-Hägerdal, B.; Radström, P. Purification and characterization of two phosphoglucomutases from Lactococcus lactis subsp. lactis and their regulation in maltose- and glucose-utilizing cells (1994), J. Bacteriol., 176, 5304-5311.
[Regni 2000] Regni, C.A.; Tipton, P.A.; Beamer, L.J. Crystallization and initial crystallographic analysis of phosphomannomutase/phosphoglucomutase from Pseudomonas aeruginosa (2000), Acta Crystallogr. Sect. D, 56, 761-762.
[Naught 2001] Naught, L.E.; Tipton, P.A. Kinetic mechanism and pH dependence of the kinetic parameters of Pseudomonas aeruginosa phosphomannomutase/phosphoglucomutase (2001), Arch. Biochem. Biophys., 396, 111-118.
[Popova 1998a] Popova, T.N.; Matasova, L.V.; Lapot'ko, A.A. Purification, separation and characterization of phosphoglucomutase and phosphomannomutase from maize leaves (1998), Biochem. Mol. Biol. Int., 46, 461-470.
[Naught 2003] Naught, L.E.; Regni, C.; Beamer, L.J.; Tipton, P.A. Roles of active site residues in Pseudomonas aeruginosa phosphomannomutase/phosphoglucomutase (2003), Biochemistry, 42, 9946-9951.
[Popova 1998b] Popova, T.N.; Matasova, L.V.; Lapot'ko, A.A. Purification and some catalytic properties of phosphoglucomutase from maize leaves (1998), Biochemistry (Moscow), 63, 697-701.
[Matasova 1999] Matasova, L.V.; Popova, T.N. Catalytic properties of phosphoglucomutase from pea chloroplasts (1999), Biochemistry (Moscow), 64, 774-779.
[Manjunath 1998] Manjunath, S.; Lee, C.H.; VanWinkle, P.; Bailey-Serres, J. Molecular and biochemical characterization of cytosolic phosphoglucomutase in maize. Expression during development and in response to oxygen deprivation (1998), Plant Physiol., 117, 997-1006.
[Chae 2000] Chae, Y.K.; Markley, J.L. Functional recombinant rabbit muscle phosphoglucomutase from Escherichia coli (2000), Protein Expr. Purif., 20, 124-127.
[Liu 2004] Liu, H.Y.; Wang, Z.; Regni, C.; Zou, X.; Tipton, P.A. Detailed kinetic studies of an aggregating inhibitor; inhibition of phosphomannomutase/phosphoglucomutase by disperse blue 56 (2004), Biochemistry, 43, 8662-8669.
[Buchanan 2005] Buchanan, J.T.; Stannard, J.A. Streptococcus iniae phosphoglucomutase is a virulence factor and a target for vaccine developement (2005), Infect. Immun., 73, 6935 - 6944.
[Rashid 2004] Rashid, N.; Kanai, T.; Atomi, H.; Imanaka, T. Among multiple phosphomannomutase gene orthologues, only one gene encodes a protein with phosphoglucomutase and phosphomannomutase activities in Thermococcus kodakaraensis (2004), J. Bacteriol., 186, 6070-6076.
[Akutsu 2005] Akutsu, J.; Zhang, Z.; Tsujimura, M.; Sasaki, M.; Yohda, M.; Kawarabayasi, Y. Characterization of a thermostable enzyme with phosphomannomutase/phosphoglucomutase activities from the hyperthermophilic archaeon Pyrococcus horikoshii OT3 (2005), J. Biochem., 138, 159-166.
[Csutora 2006] Csutora, P.; Karsai, A.; Nagy, T.; Vas, B.; Kovacs, G.L.; Rideg, O.; Bogner, P.; Miseta, A. Lithium induces phosphoglucomutase activity in various tissues of rats and in bipolar patients (2006), Int. J. Neuropsychopharmacol., 9, 613-619.
[Ray 2005] Ray, W.K.; Keith, S.M.; DeSantis, A.M.; Hunt, J.P.; Larson, T.J.; Helm, R.F.; Kennelly, P.J. A phosphohexomutase from the archaeon Sulfolobus solfataricus is covalently modified by phosphorylation on serine (2005), J. Bacteriol., 187, 4270-4275.
[Neves 2006] Neves, A.R.; Pool, W.A.; Castro, R.; Mingote, A.; Santos, F.; Kok, J.; Kuipers, O.P.; Santos, H. The alpha-phosphoglucomutase of Lactococcus lactis is unrelated to the alpha-D-phosphohexomutase superfamily and is encoded by the essential gene pgmH (2006), J. Biol. Chem., 281, 36864-36873.
[Tiwari 2008] Tiwari, A.; Bhat, J.P. Molecular characterization reveals that YMR278w encoded protein is environmental stress response homologue of Saccharomyces cerevisiae PGM2 (2008), Biochem. Biophys. Res. Commun., 366, 340-345.
[de Jongh 2008] de Jongh, W.A.; Bro, C.; Ostergaard, S.; Regenberg, B.; Olsson, L.; Nielsen, J. The roles of galactitol, galactose-1-phosphate, and phosphoglucomutase in galactose-induced toxicity in Saccharomyces cerevisiae (2008), Biotechnol. Bioeng., 101, 317-326.
[Duan 2008] Duan, X.; Chi, Z.; Wang, L.; Wang, X. Influence of different sugars on pullulan production and activities of alpha-phosphoglucose mutase, UDPG-pyrophosphorylase and glucosyltransferase involved in pullulan synthesis in Aureobasidium pullulans Y68 (2008), Carbohydr. Polym., 73, 587-593.
[Yoon 2008] Yoon, S.; Park, S.; Kim, Y.; Shin, M.; Chong, C.; Choi, J. Cloning and characterization of phosphoglucomutase and phosphomannomutase derived from Sphingomonas chungbukensis DJ77 (2008), J. Biochem., 144, 507-512.
[Staykova 2008] Staykova, T. Genetically-determined polymorphism of nonspecific esterases and phosphoglucomutase in eight introduced breeds of the silkworm, Bombyx mori, raised in Bulgaria (2008), J. Insect Sci., 8, 18.
[Siddique 2009] Siddique, S.; Endres, S.; Atkins, J.M.; Szakasits, D.; Wieczorek, K.; Hofmann, J.; Blaukopf, C.; Urwin, P.E.; Tenhaken, R.; Grundler, F.M.; Kreil, D.P.; Bohlmann, H. Myo-inositol oxygenase genes are involved in the development of syncytia induced by Heterodera schachtii in Arabidopsis roots (2009), New Phytol., 184, 457-472.
[Penha 2009] Penha, L.L.; SantAnna, C.B.; Mendonca-Previato, L.; Cunha-e-Silva, N.L.; Previato, J.O.; Lima, A.P. Sorting of phosphoglucomutase to glycosomes in Trypanosoma cruzi is mediated by an internal domain (2009), Glycobiology, 19, 1462-1472.
[Felek 2010] Felek, S.; Muszynski, A.; Carlson, R.W.; Tsang, T.M.; Hinnebusch, B.J.; Krukonis, E.S. Phosphoglucomutase of Yersinia pestis is required for autoaggregation and polymyxin B resistance (2010), Infect. Immun., 78, 1163-1175.
[Liaw 2010] Liaw, S.J.; Lee, Y.L.; Hsueh, P.R. Multidrug resistance in clinical isolates of Stenotrophomonas maltophilia: roles of integrons, efflux pumps, phosphoglucomutase (SpgM), and melanin and biofilm formation (2010), Int. J. Antimicrob. Agents, 35, 126-130.
[Wang 2010] Wang, Y.; Zhang, Y.H. A highly active phosphoglucomutase from Clostridium thermocellum: cloning, purification, characterization and enhanced thermostability (2010), J. Appl. Microbiol., 108, 39-46.
[Paterson 2009] Paterson, G.K.; Cone, D.B.; Peters, S.E.; Maskell, D.J. The enzyme phosphoglucomutase (Pgm) is required by Salmonella enterica serovar Typhimurium for O-antigen production, resistance to antimicrobial peptides and in vivo fitness (2009), Microbiology, 155, 3403-3410.
[Imada 2010] Imada, M.; Kawashima, S.; Kanehisa, M.; Takeuchi, T.; Asai, T. Characterization of alpha-phosphoglucomutase isozymes from Toxoplasma gondii (2010), Parasitol. Int., 59, 206-210.
[Kourtoglou 2011] Kourtoglou, E.; Anasontzis, G.; Mamma, D.; Topakas, E.; Hatzinikolaou, D.; Christakopoulos, P. Constitutive expression, purification and characterization of a phosphoglucomutase from Fusarium oxysporum (2011), Enzyme Microb. Technol., 48, 217-224.
[Mitra 2010] Mitra, S.; Cui, J.; Robbins, P.W.; Samuelson, J. A deeply divergent phosphoglucomutase (PGM) of Giardia lamblia has both PGM and phosphomannomutase activities (2010), Glycobiology, 20, 1233-1240.
[Sanfelix-Haywood 2011] Sanfelix-Haywood, N.; Coll-Marques, J.M.; Yebra, M.J. Role of alpha-phosphoglucomutase and phosphoglucose isomerase activities at the branching point between sugar catabolism and anabolism in Lactobacillus casei (2011), J. Appl. Microbiol., 111, 433-442.
[Egli 2010] Egli, B.; Koelling, K.; Koehler, C.; Zeeman, S.C.; Streb, S. Loss of cytosolic phosphoglucomutase compromises gametophyte development in Arabidopsis (2010), Plant Physiol., 154, 1659-1671.
[Mehra-Chaudhary 2011] Mehra-Chaudhary, R.; Mick, J.; Tanner, J.J.; Henzl, M.T.; Beamer, L.J. Crystal structure of a bacterial phosphoglucomutase, an enzyme involved in the virulence of multiple human pathogens (2011), Proteins, 79, 1215-1229.
[Nogly 2012] Nogly, P.; Castro, R.; de Rosa, M.; Neves, A.R.; Santos, H.; Archer, M. Production and crystallization of alpha-phosphoglucomutase from Lactococcus lactis (2012), Acta Crystallogr. Sect. F, 68, 1113-1115.
[Huang 2013] Huang, H.; Li, X.; Wu, M.; Wang, S.; Li, G.; Ma, T. Cloning, expression and characterization of a phosphoglucomutase/phosphomannomutase from sphingan-producing Sphingomonas sanxanigenens (2013), Biotechnol. Lett., 35, 1265-1270.
[Lee 2013] Lee, Y.; Mehra-Chaudhary, R.; Furdui, C.; Beamer, L.J. Identification of an essential active-site residue in the alpha-D-phosphohexomutase enzyme superfamily (2013), FEBS J., 280, 2622-2632.
[Walther 2012] Walther, T.; Baylac, A.; Alkim, C.; Vax, A.; Cordier, H.; Francois, J.M. The PGM3 gene encodes the major phosphoribomutase in the yeast Saccharomyces cerevisiae (2012), FEBS Lett., 586, 4114-4118.
[Lee 2014] Lee, Y.; Villar, M.T.; Artigues, A.; Beamer, L.J. Promotion of enzyme flexibility by dephosphorylation and coupling to the catalytic mechanism of a phosphohexomutase (2014), J. Biol. Chem., 289, 4674-4682.
[Uematsu 2012] Uematsu, K.; Suzuki, N.; Iwamae, T.; Inui, M.; Yukawa, H. Expression of Arabidopsis plastidial phosphoglucomutase in tobacco stimulates photosynthetic carbon flow into starch synthesis (2012), J. Plant Physiol., 169, 1454-1462.
[Chhabra 2012] Chhabra, G.; Mathur, D.; Dixit, A.; Garg, L.C. Heterologous expression and biochemical characterization of recombinant alpha phosphoglucomutase from Mycobacterium tuberculosis H37Rv (2012), Protein Expr. Purif., 85, 117-124.
[Hu 2018] Hu, Y.; Li, M.; Wang, S.; Yue, S.; Shi, L.; Ren, A.; Zhao, M. Ganoderma lucidum phosphoglucomutase is required for hyphal growth, polysaccharide production, and cell wall integrity (2018), Appl. Microbiol. Biotechnol., 102, 1911-1922 .
[Goto 2016] Goto, L.; Vessoni Alexandrino, A.; Malvessi Pereira, C.; Silva Martins, C.; D'Muniz Pereira, H.; Brandao-Neto, J.; Marques Novo-Mansur, M. Structural and functional characterization of the phosphoglucomutase from Xanthomonas citri subsp. citri (2016), Biochim. Biophys. Acta, 1864, 1658-1666 .
[Waugh 2016] Waugh, B.; Sen, U.; Banerjee, R. Crystal structure of phosphoglucomutase from Leishmania major at 3.5 A resolution (2016), Biochimie, 121, 102-111 .
[Bras 2018] Bras, N.F.; Fernandes, P.A.; Ramos, M.J.; Schwartz, S.D. Mechanistic insights on human phosphoglucomutase revealed by transition path sampling and molecular dynamics calculations (2018), Chemistry, 24, 1978-1987 .
[Stiers 2017] Stiers, K.M.; Graham, A.C.; Kain, B.N.; Beamer, L.J. Asp263 missense variants perturb the active site of human phosphoglucomutase 1 (2017), FEBS J., 284, 937-947 .
[Bae 2014] Bae, E.; Kim, H.E.; Koh, E.; Kim, K.S. Phosphoglucomutase1 is necessary for sustained cell growth under repetitive glucose depletion (2014), FEBS Lett., 588, 3074-3080 .
[Zhou 2018] Zhou, J.; Bai, Y.; Dai, R.; Guo, X.; Liu, Z.H.; Yuan, S. Improved polysaccharide production by homologous co-overexpression of phosphoglucomutase and UDP glucose pyrophosphorylase genes in the mushroom Coprinopsis cinerea (2018), J. Agric. Food Chem., 66, 4702-4709 .
[Zhang 2018] Zhang, P.; Shao, Z.; Li, L.; Liu, S.; Yao, J.; Duan, D. Molecular characterisation and biochemical properties of phosphomannomutase/phosphoglucomutase (PMM/PGM) in the brown seaweed Saccharina japonica (2018), J. Appl. Phycol., 30, 2687-2696 .
[Lee 2016] Lee, S.K.; Eom, J.S.; Hwang, S.K.; Shin, D.; An, G.; Okita, T.W.; Jeon, J.S. Plastidic phosphoglucomutase and ADP-glucose pyrophosphorylase mutants impair starch synthesis in rice pollen grains and cause male sterility (2016), J. Exp. Bot., 67, 5557-5569 .
[Muenks 2017] Muenks, A.G.; Stiers, K.M.; Beamer, L.J. Sequence-structure relationships, expression profiles, and disease-associated mutations in the paralogs of phosphoglucomutase 1 (2017), PLoS ONE, 12, e0183563 .
[Malinova 2014] Malinova, I.; Kunz, H.H.; Alseekh, S.; Herbst, K.; Fernie, A.R.; Gierth, M.; Fettke, J. Reduction of the cytosolic phosphoglucomutase in Arabidopsis reveals impact on plant growth, seed and root development, and carbohydrate partitioning (2014), PLoS ONE, 9, e112468 .
[Zhang 2016] Zhang, Y.; Li, T.; Zhang, J.; Li, Z.; Zhang, Y.; Wang, Z.; Feng, H.; Wang, Y.; Chen, C.; Zhang, H. The Brucella melitensis M5-90 phosphoglucomutase (PGM) mutant is attenuated and confers protection against wild-type challenge in BALB/c mice (2016), World J. Microbiol. Biotechnol., 32, 58 .